A KEGG ortholog group

Reactions catalysed:
  Tetrahydrobiopterin + L-Tyrosine + Oxygen <=> 3,4-Dihydroxy-L-phenylalanine + Dihydrobiopterin + H2O (R01815)
  L-Tyrosine + Tetrahydrobiopterin + Oxygen <=> 3,4-Dihydroxy-L-phenylalanine + 4a-Hydroxytetrahydrobiopterin (R07212)

Pathways:
  Tyrosine metabolism (map00350)
  Folate biosynthesis (map00790)
  Isoquinoline alkaloid biosynthesis (map00950)
  Metabolic pathways (map01100)
  Biosynthesis of secondary metabolites (map01110)
  Dopaminergic synapse (map04728)
  map04900 (map04900)
  Prolactin signaling pathway (map04917)
  Parkinson disease (map05012)
  Cocaine addiction (map05030)
  Amphetamine addiction (map05031)
  Alcoholism (map05034)

Modules:
  Catecholamine biosynthesis, tyrosine => dopamine => noradrenaline => adrenaline (M00042)

Diseases:
  Dopa-responsive dystonia (H02557)

Functional classification:
  Enzymes > 1. Oxidoreductases > 1.14  Acting on paired donors, with incorporation or reduction of molecular oxygen > 1.14.16  With reduced pteridine as one donor, and incorporation of one atom of oxygen into the other donor > 1.14.16.2  this ortholog

The ortholog described above: tyrosine 3-monooxygenase
KEGG ortholog K00501
Symbol: TH
EC: 1.14.16.2

Genes in model organisms:
  Homo sapiens (human): TH
  Mus musculus (house mouse): Th
  Drosophila melanogaster (fruit fly): ple
  Caenorhabditis elegans (nematode): cat-2
  Rattus norvegicus (rat): Th
  Danio rerio (zebrafish): th, th2

Cross-references:
  GO: 0004511

References:
  Daubner SC et al. Tyrosine hydroxylase and regulation of dopamine synthesis. Arch Biochem Biophys 508:1-12 (2011) doi:10.1016/j.abb.2010.12.017
  Kaneda N et al. Isolation of a novel cDNA clone for human tyrosine hydroxylase: alternative RNA splicing produces four kinds of mRNA from a single gene. Biochem Biophys Res Commun 146:971-5 (1987) PMID:2887169
